MNXR197632: reaction in the MetaNetX namespace

Reaction: UDP (MNXM1102128) + luteolinidin 5-O-glucoside (MNXM1366864) + H(+) (MNXM1) = UDP-alpha-D-glucose (MNXM1364019) + 2-(3,4-dihydroxyphenyl)-5-hydroxychromen-7-one (MNXM1372570)
Mass and charge balanced.

The same reaction in each source database:
- ModelSEED rxn41838: UDP-glucose + H+ + Luteolinidin = UDP + luteolinidin 5-O-glucoside
